EC 3.2.1.8: endo-1,4-beta-xylanase (BRENDA) (part 18 of 24)
Reaction: (Xylbeta(1-4))n + H2O = (Xylbeta(1-4))n-m + (Xylbeta(1-4))m

Düsterhöft, E.-M.; Linssen, V. A. J. M.; Voragen, A. G. J. ; Beldman, G. Purification, characterization, and properties of two xylanases from Humicola insolens (1997), Enzyme Microb. Technol., 20, 437-445.
Organisms: Humicola insolens
Substrates and products: xylanase 1 and xylanase 2 are both inactive toward Avicel, carboxymethylcellulose, beta-glucan, arabinan (linear and branched), and (galacto)mannans. NO activity with xylotriose; xylan + H2O -> ? (activity towards xylans from beech, birch, larch, and arabinoxylans from wheat is higher for xylanase 2 compared to xylanase 1); xyloheptaose + H2O -> ?; xylohexaose + H2O -> ?; xylopentaose + H2O -> ?; xylotetraose + H2O -> 2 xylobiose (low activity)
Inhibitors (-): CuSO4 (1 mM, 41% inhibition of xylanase 2, no inhibition of xylanase 1); HgCl2 (1 mM, 85% inhibition of xylanase 2, 49% inhibition of xylanase 1); MnCl2 (1 mM, 29% inhibition of xylanase 2, 20% inhibition of xylanase 1); NiCl2 (1 mM, 19% inhibition of xylanase 2, no inhibition of xylanase 1); Pb(NO3)2 (1 mM, 43% inhibition of xylanase 2, no inhibition of xylanase 1); ZnSO4 (1 mM, 19% inhibition of xylanase 2, no inhibition of xylanase 1)
Post-translational modification: glycoprotein
Subunits: x * 21000, xylanase 2, SDS-PAGE; x * 6000, xylanase 1, SDS-PAGE
Molecular weight: 6000 Da (xylanase 1, SDS-PAGE, mass spectrometry); 21000 Da (xylanase 2, SDS-PAGE)
pH optimum: 6-6.5 (xylanase 1, xylanase 2)
Temperature optimum: 55-60 °C (xylanase 1, xylanase 2)
pI: 7.7 (xylanase 2, isoelectric focusing); 9 (xylanase 1, isoelectric focusing)
pH stability: 6-9 (15 h, xylanase 2 is stable); 8 (15 h, xylanase 1 loses 46% of its activity); 9 (15 h, xylanase 1 loses 15% of its activity)
Thermal stability: 60 °C (45 min, xylanase 2 completely loses activity, xylanase 1 retains 50% of its activity)
Names used: xylanase 1; xylanase 2

Diogo, J.A.; Hoffmam, Z.B.; Zanphorlin, L.M.; Cota, J.; Machado, C.B.; Wolf, L.D.; Squina, F.; Damasio, A.R.; Murakami, M.T.; Ruller, R. Development of a chimeric hemicellulase to enhance the xylose production and thermotolerance (2015), Enzyme Microb. Technol., 69, 31-37.
Organisms: Bacillus subtilis, Bacillus subtilis 168
Protein: xynA (P18429) [Bacillus subtilis, Bacillus subtilis 168]
Variants: generation of a bifunctional enzyme consisting of a GH11 endo-1,4-beta-xylanase fused to a GH43 beta-xylosidase, both from Bacillus subtilis. The substrate cleavage rate is altered by the molecular fusion improving at least 3fold the xylose production using specific substrates as beechwood xylan and hemicelluloses from pretreated biomass. The chimeric enzyme shows higher thermotolerance with a positive shift of the optimum temperature from 35°C to 50°C for xylosidase activity [Bacillus subtilis]
Cloning: expression in Escherichia coli [Bacillus subtilis]
Names used: XynA [Bacillus subtilis]

Huang, Y.; Busk, P.K.; Lange, L. Cellulose and hemicellulose-degrading enzymes in Fusarium commune transcriptome and functional characterization of three identified xylanases (2015), Enzyme Microb. Technol., 73-74, 9-19.
Organisms: Fusarium commune
Protein: A0A0F7MX47, A0A0F7MYK0, A0A0F7N1T1
Substrates and products: azo-xylan + H2O -> ?; azurine cross-linked arabinoxylan xylan + H2O -> ?; enzyme displays high endo-1,4-beta-D-xylanase and low endo-beta-1,3-1,4-glucanase activities
Specific activity: 15 µmol/min/mg (substrate azurine cross-linked arabinoxylan xylan, pH 5, 50°C); 19 µmol/min/mg (substrate azo-xylan pH 5, 50°C); 259 µmol/min/mg (pH 6, 50°C); 900 µmol/min/mg (pH 6, 50°C)
pH optimum: 6
pH stability: 11 (1 h, more than 90% residual activity)
Thermal stability: 50 °C (1 h, more than 40% resiudal activity)
Cloning: expression in Pichia pastoris
Names used: Xyl10A; Xyl10B; Xyl11

Sermsathanaswadi, J.; Baramee, S.; Tachaapaikoon, C.; Pason, P.; Ratanakhanokchai, K.; Kosugi, A. The family 22 carbohydrate-binding module of bifunctional xylanase/beta-glucanase Xyn10E from Paenibacillus curdlanolyticus B-6 has an important role in lignocellulose degradation (2017), Enzyme Microb. Technol., 96, 75-84.
Organisms: Paenibacillus curdlanolyticus, Paenibacillus curdlanolyticus B-6
Substrates and products: insoluble birchwood xylan + H2O -> xylo-oligosaccharides + [Paenibacillus curdlanolyticus, Paenibacillus curdlanolyticus B-6]; enzyme shows bifunctional degradation activity toward xylan and beta-glucan and also degrades microcrystalline cellulose; products: (not stated) [Paenibacillus curdlanolyticus, Paenibacillus curdlanolyticus B-6]; soluble birchwood xylan + H2O -> xylo-oligosaccharides + [Paenibacillus curdlanolyticus, Paenibacillus curdlanolyticus B-6]
Function: physiological function enzyme consists of a family 22 carbohydrate-binding module, a glycoside hydrolase family 10 catalytic domain, two fibronectin type III (Fn3) domains, and a family 3 carbohydrate-binding module at the C-terminus. The family 22 carbohydrate-binding module has an important role not only in binding to xylan and beta-glucan but also in feeding both polysaccharides into the neighboring GH10 catalytic domain [Paenibacillus curdlanolyticus]
Cloning: expression in Escherichia coli [Paenibacillus curdlanolyticus]
Names used: Xyn10E [Paenibacillus curdlanolyticus]
KM (mM): soluble birchwood xylan Km value 10.4 mg/ml, pH 6.0, temperature not specified in the publication [Paenibacillus curdlanolyticus]
Specific activity (µmol/min/mg): 134 substrate insoluble birchwood xylan, pH 6.0, temperature not specified in the publication [Paenibacillus curdlanolyticus]; 1487 substrate soluble birchwood xylan, pH 6.0, temperature not specified in the publication [Paenibacillus curdlanolyticus]
kcat (1/s): 129 soluble birchwood xylan pH 6.0, temperature not specified in the publication [Paenibacillus curdlanolyticus]
kcat/KM (1/mM/s): soluble birchwood xylan kcat/Km vlaue 12.3 ml per s and mg, pH 6.0, temperature not specified in the publication [Paenibacillus curdlanolyticus]

Bibi, Z.; Qader, S.A.; Aman, A. Calcium alginate matrix increases the stability and recycling capability of immobilized endo-beta-1,4-xylanase from Geobacillus stearothermophilus KIBGE-IB29 (2015), Extremophiles, 19, 819-827.
Organisms: Geobacillus stearothermophilus, Geobacillus stearothermophilus KIBGE-IB29
Substrates and products: corncob xylan + H2O -> xylo-oligosaccharides + ? [Geobacillus stearothermophilus, Geobacillus stearothermophilus KIBGE-IB29]
KM: for corncob xylan (Km value of free enzyme is 0.507 mg/ml, of immobilized enzyme 0.572 mg/ml, pH 7.0, 50°C) [Geobacillus stearothermophilus]
Temperature range: 70 °C (18% of maximum activity) [Geobacillus stearothermophilus]; 80 °C (9% of maximum activity) [Geobacillus stearothermophilus]
Application: degradation (immobilization of enzyme within calcium alginate beads using entrapment technique. Temperature (50°C) and pH (7.0) optima of immobilized enzyme remain same, but enzyme-substrate reaction time increases from 5.0 to 30.0 min as compared to free enzyme. The diffusion limit of high molecular weight xylan (corncob) causes a decline in Vmax of immobilized enzyme from 4773 to 203.7 U/min, whereas the Km value increases from 0.5074 to 0.5722 mg/ml. Immobilized endo-beta-1,4-xylanase is stable even at high temperatures and retains 18 and 9% residual activity at 70°C and 80°C, respectively. The immobilized enzyme also exhibits sufficient recycling efficiency up to five reaction cycles) [Geobacillus stearothermophilus]

Kuramochi, K.; Uchimura, K.; Kurata, A.; Kobayashi, T.; Hirose, Y.; Miura, T.; Kishimoto, N.; Usami, R.; Horikoshi, K. A high-molecular-weight, alkaline, and thermostable beta-1,4-xylanase of a subseafloor Microcella alkaliphila (2016), Extremophiles, 20, 471-478.
Organisms: Microcella alkaliphila, Microcella alkaliphila JAM-AC0309
Protein: A0A0U5B5Z4 [Microcella alkaliphila, Microcella alkaliphila JAM-AC0309]
Substrates and products: arabinoxylan + H2O -> xylo-oligosaccharides + ? (148% of the activity with oat spelt xylan) [Microcella alkaliphila, Microcella alkaliphila JAM-AC0309]; birchwood xylan + H2O -> xylo-oligosaccharides + ? (110% of the activity with oat spelt xylan) [Microcella alkaliphila, Microcella alkaliphila JAM-AC0309]; enzyme degrades degraded xylooligosaccharides more than xylotetraose. No substrates: avicel, carboxymethyl cellulose, lichenan, soluble starch, glucomannan, galactomannan, or arabinan, 4-nitrophenyl-beta-D-xylopyranoside and 4-nitrophenyl-alpha-L-arabinopyranoside. The enzyme also catalyzes transglycosylation. Xylobiose to xylohexaose are transglycolated by xylobiose units during the early degradation step, respectively [Microcella alkaliphila, Microcella alkaliphila JAM-AC0309]; oat spelt xylan + H2O -> xylo-oligosaccharides + ? [Microcella alkaliphila, Microcella alkaliphila JAM-AC0309]; xylopentaose + H2O -> xylobiose + xylotriose [Microcella alkaliphila, Microcella alkaliphila JAM-AC0309]
Inhibitors (-): 2-Hydroxy-5-nitrobenzyl bromide (1 mM, 27% inhibition) [Microcella alkaliphila]; Cu2+ (1 mM, 18% inhibition) [Microcella alkaliphila]; Hg2+ (1 mM, 1% residual activiy) [Microcella alkaliphila]; not inhibitory at 1 mM: iodoacetate, N-ethylmaleimide, o-phenanthroline, EDTA, EGTA, dithiothreitol, 2-mercaptoethanol, 1-ethyl-3-dimethyl aminopropylcarbadimide, N-bromosuccinimide, phenylmethansulfonylfluoride, 4-chloromercuribenzoate, SDS, Tween 80, and Triton X-100. Not inhibitory: Ca2+, Sr2+, Co2+, Mg2+, Pb2+, Ni2+, Mn2+, Fe2+, Sn2+, Zn2+, and Fe3+ [Microcella alkaliphila]
Molecular weight: 150000 Da (SDS-PAGE) [Microcella alkaliphila]
pH optimum: 8 [Microcella alkaliphila]
pH range: 6.5-10 (more than 80% of maximum activity) [Microcella alkaliphila]
Temperature optimum: 65 °C [Microcella alkaliphila]
Thermal stability: 50 °C (half-life 48 h) [Microcella alkaliphila]; 75 °C (30 min, stable up to 75°C) [Microcella alkaliphila]
Names used: MalAC0309_0409 [Microcella alkaliphila]; XynE15 [Microcella alkaliphila]

Garcia-Huante, Y.; Cayetano-Cruz, M.; Santiago-Hernandez, A.; Cano-Ramirez, C.; Marsch-Moreno, R.; Campos, J.E.; Aguilar-Osorio, G.; Benitez-Cardoza, C.G.; Trejo-Estrada, S.; Hidalgo-Lara, M.E. The thermophilic biomass-degrading fungus Thielavia terrestris Co3Bag1 produces a hyperthermophilic and thermostable beta-1,4-xylanase with exo- and endo-activity (2016), Extremophiles, 21, 175-186.
Organisms: Thermothielavioides terrestris, Thermothielavioides terrestris Co3Bag1
Substrates and products: beechwood xylan + H2O -> xylobiose + ? (product: products are xylobiose, an unknown oligosaccharide containing about five residues of xylose and a small amount of xylose) [Thermothielavioides terrestris, Thermothielavioides terrestris Co3Bag1]; birchwood xylan + H2O -> ? [Thermothielavioides terrestris, Thermothielavioides terrestris Co3Bag1]; carboxymethyl cellulose + H2O -> ? [Thermothielavioides terrestris, Thermothielavioides terrestris Co3Bag1]; no substrate: avicel [Thermothielavioides terrestris, Thermothielavioides terrestris Co3Bag1]; oat spelt xylan + H2O -> ? [Thermothielavioides terrestris, Thermothielavioides terrestris Co3Bag1]; Remazol Brilliant Blue-Xylan + H2O -> ? [Thermothielavioides terrestris]
Inhibitors (-): Cu2+ (1 mM, 47% resiudal activity) [Thermothielavioides terrestris]; Hg2+ (1 mM, 55% resiudal activity) [Thermothielavioides terrestris]; Mg2+ (1 mM, 69% resiudal activity) [Thermothielavioides terrestris]; Mn2+ (1 mM, 57% resiudal activity) [Thermothielavioides terrestris]; Ni2+ (1 mM, 77% resiudal activity) [Thermothielavioides terrestris]
KM: for beechwood xylan (Km value 0.41 mg/ml, pH 5.5, 85°C) [Thermothielavioides terrestris]; for birchwood xylan (Km value 0.55 mg/ml, pH 5.5, 85°C) [Thermothielavioides terrestris]; for oat spelt xylan (Km value 0.58 mg/ml, pH 5.5, 85°C) [Thermothielavioides terrestris]; for carboxymethyl cellulose (Km value 6.6 mg/ml, pH 5.5, 85°C) [Thermothielavioides terrestris]
Specific activity: 169 µmol/min/mg (pH 5.5, 85°C) [Thermothielavioides terrestris]
Expression: higher activity is obtained when Tthe organism is grown on carboxymethyl cellulose (1.6 U/ml) than on xylan (0.7 U/ml), after 96 h of culture at 45°C [Thermothielavioides terrestris]
Localisation: extracellular [Thermothielavioides terrestris]
Post-translational modification: glycoprotein (about 20% of total mass are glycosyl residues) [Thermothielavioides terrestris]
Subunits: x * 82000, SDS-PAGE [Thermothielavioides terrestris]
Molecular weight: 82000 Da (x * 82000, SDS-PAGE) [Thermothielavioides terrestris]
pH optimum: 5.5 [Thermothielavioides terrestris]
pH range: 4.5-10 (more than 90% of maximum activity) [Thermothielavioides terrestris]
Temperature optimum: 85 °C [Thermothielavioides terrestris]
Temperature range: 65-80 °C (70-80% of maximum activity) [Thermothielavioides terrestris]
Thermal stability: 65 °C (half-life 23.1 days) [Thermothielavioides terrestris]
Names used: XynA [Thermothielavioides terrestris]

de Souza, A.R.; de Araujo, G.C.; Zanphorlin, L.M.; Ruller, R.; Franco, F.C.; Torres, F.A.; Mertens, J.A.; Bowman, M.J.; Gomes, E.; Da Silva, R. Engineering increased thermostability in the GH-10 endo-1,4-beta-xylanase from Thermoascus aurantiacus CBMAI 756 (2016), Int. J. Biol. Macromol., 93, 20-26.
Organisms: Thermoascus aurantiacus, Thermoascus aurantiacus CBMAI 756
Substrates and products: beechwood xylan + H2O -> xylo-oligosaccharides + ? [Thermoascus aurantiacus, Thermoascus aurantiacus CBMAI 756]
Specific activity: 550 µmol/min/mg (mutant N257D, pH 5.5, 70°C) [Thermoascus aurantiacus]; 763 µmol/min/mg (mutant Q158R, pH 4.5, 65°C) [Thermoascus aurantiacus]; 1284 µmol/min/mg (wild-type, pH 5, 65°C) [Thermoascus aurantiacus]; 1849 µmol/min/mg (mutant H209N, pH 5.0, 65°C) [Thermoascus aurantiacus]
Variants: H209N (mutant shows increased thermostability relative to the wild type at 70°C and 75°C and is stable in the pH range 8.0-10.0, similar to wild-type) [Thermoascus aurantiacus]; N257D (mutant shows increased thermostability relative to the wild type at 70°C and 75°C and is stable in the pH range 5.0-10.0) [Thermoascus aurantiacus]; Q158R (mutant shows increased thermostability relative to the wild type at 70°C and 75°C and is stable in the pH range 5.0-10.0,) [Thermoascus aurantiacus]
pH optimum: 4.5 (mutant Q158A) [Thermoascus aurantiacus]; 5 (wild-type and mutant H209N) [Thermoascus aurantiacus]; 5.5 (mutant N257D) [Thermoascus aurantiacus]
Temperature optimum: 65 °C (wild-type and mutants Q158A, H209N) [Thermoascus aurantiacus]; 70 °C (mutant N257D) [Thermoascus aurantiacus]
Thermal stability: 70.4 °C (melting temperature, mutant N257D) [Thermoascus aurantiacus]; 70.9 °C (melting temperature, wild-type and mutant Q158R) [Thermoascus aurantiacus]; 71.3 °C (melting temperature, mutant H209N) [Thermoascus aurantiacus]
Cloning: expression in Escherichia coli [Thermoascus aurantiacus]
Names used: XynA [Thermoascus aurantiacus]

Mitra, S.; Mukhopadhyay, B.; Mandal, A.; Arukha, A.; Chakrabarty, K.; Das, G.; Chakrabartty, P.; Biswas, S. Cloning, overexpression, and characterization of a novel alkali-thermostable xylanase from Geobacillus sp. WBI (2015), J. Basic Microbiol., 55, 527-537.
Organisms: Geobacillus sp. WBI
Protein: B5M201
Substrates and products: birchwood xylan + H2O -> xylo-oligosaccharides + ?
KM: for birchwood xylan (Km value 0.9 mg/ml, pH 7, 65°C)
Subunits: x * 47000, SDS-PAGE
Molecular weight: 47000 Da (x * 47000, SDS-PAGE)
pH optimum: 6-9
pH stability: 10 (1 h, 65°C, 100% residual activity); 11 (1 h, 65°C, 75% residual activity)
Thermal stability: 65 °C (1 h, pH 10, 100% residual activity)
Cloning: expression in Escherichia coli
Names used: XYLA

Prabhu, K. A.; R. Maheshwari : Biochemical properties of xylanases from a thermophilic fungus, Melanocarpus albomyces, and their action on plant cell walls (1999), J. Biosci., 24, 461-470.
Organisms: Melanocarpus albomyces
Substrates and products: xylan + H2O -> xylobiose + xylotriose + xylooligosaccharides (xylanase IA and xylanase IIIA are bothe specific for beta-1,4 xylose-rich polymer); xylan + H2O -> xylotriose + xylotriose + ?
KM: for xylan (Km for larchwood xylan 0.33 mg/ml, xylanase IA. Km for larchwood xylan 1.69 mg/ml, xylanase IIIA); for xylan (Km for xylanase IA: 0.33 mg/ml, Km for xylanase IIIA: 1.69 mg/ml)
Expression: up-regulated (activity is inducible not only by hemicellulosic material but also by the monomeric pentosan unit of xylan but not by glucose); up-regulated (xylanase activity is inducible not only by hemicellulosic material but also by the monomeric pentosan unit of xylan but not by glucose)
Post-translational modification: glycoprotein (xlanase IA contains 7% carbohydrate. Xylanase IIIA contains no detectable carbohydrate); glycoprotein (xylanase IA contains 7% carbohydrate, xylanase III contains detectable carbohydrate)
Molecular weight: 24000 Da (xylanase IIIA); 38000 Da (xylanase IA)
pH optimum: 5.6 (xylanase IIIA); 6.6 (xylanase IA)
Temperature optimum: 65 °C
pH stability: 5-10 (50°C, 24 h, stable, xylanase IA and xylanase IIIA); 5-10 (50°C, 24, stable)
Thermal stability: 50 °C (stable)
Purification: two xylanase activities, a minor xylanase IA and a major xylanase IIIA, are purified; two xylanase activities, a minor xylanase IA and a major xylanase IIIA, were purified to apparent homogeneity from bagasse-grown cultures

Kosciow, K.; Domin, C.; Schweiger, P.; Deppenmeier, U. Extracellular targeting of an active endoxylanase by a TolB negative mutant of Gluconobacter oxydans (2016), J. Ind. Microbiol. Biotechnol., 43, 989-999.
Organisms: Bacillus subtilis, Bacillus subtilis 168
Protein: xynA (P18429) [Bacillus subtilis, Bacillus subtilis 168]
Substrates and products: Remazol brilliant blue-birchwood xylan + H2O -> ? [Bacillus subtilis, Bacillus subtilis 168]
Specific activity: 33 µmol/min/mg (30°C, pH 6.8) [Bacillus subtilis]
Function: physiological function (expression in a leaky outer membrane mutant of Gluconobacter oxydans created by deleting the TolB encoding gene gox1687. More than 70% of the total XynA activity (0.91 mmol per h and l culture) is detected in the culture supernatant of the TolB mutant and only 10% of endoxylanase activity is observed in the supernatant of wild-type Gluconobacter oxydans expressing XynA) [Bacillus subtilis]
Subunits: x * 21400, SDS-PAGE [Bacillus subtilis]
Molecular weight: 21400 Da [Bacillus subtilis]
Names used: XynA [Bacillus subtilis]

Rakitin, A.L.; Ermakova, A.Y.; Ravin, N.V. Novel endoxylanases of the moderately thermophilic polysaccharide-degrading bacterium Melioribacter roseus (2015), J. Microbiol. Biotechnol., 25, 1476-1484.
Organisms: Melioribacter roseus, Melioribacter roseus JCM 17771
Protein: MROS_2090 (I6Z823), MROS_2495 (I6Z9A7), MROS_2091 (I7A603) (MROS_2090 (I6Z823): cf. EC 3.2.1.136) [Melioribacter roseus, Melioribacter roseus JCM 17771]
Substrates and products: beechwood xylan + H2O -> xylohexaose + ? (product: and larger products) [Melioribacter roseus, Melioribacter roseus JCM 17771]; beechwood xylan + H2O -> xylose + xylobiose + ? (product: main products) [Melioribacter roseus, Melioribacter roseus JCM 17771]; birchwood xylan + H2O -> xylohexaose + ? (product: and larger products) [Melioribacter roseus, Melioribacter roseus JCM 17771]; birchwood xylan + H2O -> xylose + xylobiose + ? (product: main products) [Melioribacter roseus, Melioribacter roseus JCM 17771]; no substrate: cellulose [Melioribacter roseus, Melioribacter roseus JCM 17771]
Inhibitors (-): Cd2+ (2 mM, 10% residual activity; 2 mM, 21% residual activity; 2 mM, 25% residual activity) [Melioribacter roseus]; Cu2+ (2 mM, 77% residual activity; 2 mM, no residual activity; 2 mM, no residual activity) [Melioribacter roseus]; Hg2+ (2 mM, 23% residual activity; 2 mM, 73% residual activity; 2 mM, no residual activity) [Melioribacter roseus]; Ni2+ (2 mM, 28% residual activity; 2 mM, 63% residual activity; 2 mM, 78% residual activity) [Melioribacter roseus]; Pb2+ (2 mM, 18% residual activity; 2 mM, 46% residual activity; 2 mM, no residual activity) [Melioribacter roseus]; Zn2+ (2 mM, 39% residual activity; 2 mM, 57% residual activity; 2 mM, 5% residual activity) [Melioribacter roseus]
KM: for birchwood xylan (Km value 1.05 mg/ml, pH 6.5, 65°C) [Melioribacter roseus]; for birchwood xylan (Km value 10.5 mg/ml, pH 6.5, 80°C) [Melioribacter roseus]; for birchwood xylan (Km value 3.0 mg/ml, pH 6.5, 65°C) [Melioribacter roseus]
Specific activity: 41 µmol/min/mg (substrate birchwood xylan, pH 6.5, 80°C) [Melioribacter roseus]; 41.8 µmol/min/mg (substrate beechwood xylan, pH 6.5, 65°C) [Melioribacter roseus]; 55 µmol/min/mg (substrate beechwood xylan, pH 6.5, 80°C) [Melioribacter roseus]; 75 µmol/min/mg (substrate birchwood xylan, pH 6.5, 65°C) [Melioribacter roseus]; 1352 µmol/min/mg (substrate beechwood xylan, pH 6.5, 65°C) [Melioribacter roseus]; 1920 µmol/min/mg (substrate birchwood xylan, pH 6.5, 65°C) [Melioribacter roseus]
Subunits: x * 42000, SDS-PAGE [Melioribacter roseus]; x * 86000, SDS-PAGE [Melioribacter roseus]; x * 68000, SDS-PAGE [Melioribacter roseus]
Molecular weight: 42000 Da (x * 42000, SDS-PAGE) [Melioribacter roseus]; 68000 Da (x * 68000, SDS-PAGE) [Melioribacter roseus]; 86000 Da (x * 86000, SDS-PAGE) [Melioribacter roseus]
pH optimum: 6.5 [Melioribacter roseus]
pH range: 9 (50% of maximum activity) [Melioribacter roseus]
Temperature optimum: 65 °C [Melioribacter roseus]; 80 °C [Melioribacter roseus]
Thermal stability: 80 °C (half-life 1 h) [Melioribacter roseus]
Names used: MROS_2090 [Melioribacter roseus]; MROS_2091 [Melioribacter roseus]; MROS_2495 [Melioribacter roseus]; Xyl2090 [Melioribacter roseus]; Xyl2091 [Melioribacter roseus]; Xyl2495 [Melioribacter roseus]

Xu, B.; Dai, L.; Li, J.; Deng, M.; Miao, H.; Zhou, J.; Mu, Y.; Wu, Q.; Tang, X.; Yang, Y.; Ding, J.; Han, N.; Huang, Z. Molecular and biochemical characterization of a novel xylanase from Massilia sp. RBM26 isolated from the feces of Rhinopithecus bieti (2016), J. Microbiol. Biotechnol., 26, 9-19.
Organisms: Massilia sp. RBM26
Protein: A0A0S2I9J6 (isolated from the feces of Rhinopithecus bieti)
Substrates and products: beechwood xylan + H2O -> xylose + xylobiose + xylopentaose + ?; no substrates: barley beta-glucan, carboxymethyl cellulose sodium salt, laminarin, microcrystalline cellulose, or 2 mmol/l 4-nitrophenyl-beta-D-xylopyranoside; oat spelt xylan + H2O -> xylose + xylobiose + xylopentaose + ?
Activators (+): Mn2+ (1 mM, 115% of initial activity)
Inhibitors (-): Ag+ (1 mM, no residual activity); Hg2+ (1 mM, no residual activity); NaCl (5 M, 86% residual activity); SDS (1 mM, no residual activity)
KM: for beechwood xylan (Km value 9.49 mg/ml, pH 5.5, 45°C)
kcat: 47.3 s-1 for beechwood xylan (pH 5.5, 45°C)
Subunits: x * 45000, SDS-PAGE, x * 43170, calculated
Molecular weight: 45000 Da
pH optimum: 5.5
pH range: 5-8 (more than 90% of maximum activity)
Temperature optimum: 45 °C
Temperature range: 30-50 °C (more than 60% of maximum activity)
Thermal stability: 37 °C (1 h, more than 96% residual activity)
Cloning: expression in Escherichia coli

Verma, A.; Goyal, A. A novel member of family 30 glycoside hydrolase subfamily 8 glucuronoxylan endo-beta-1,4-xylanase (CtXynGH30) from Clostridium thermocellum orchestrates catalysis on arabinose decorated xylans (2016), J. Mol. Catal. B, 129, 6-14.
Organisms: Acetivibrio thermocellus
Substrates and products: 4-O-methyl-beta-D-glucuronoxylan + H2O -> ?; beechwood glucuronoxylan + H2O -> ? (product: products are acidic xylo-oligosaccharides having methyl glucuronic acid moiety penultimate to the reducing end of xylan); birchwood xylan + H2O -> ?; enzyme also acts on arabinoxylans, reaction of EC 3.2.1.55
Specific activity: 30 µmol/min/mg (substrate 4-O-methyl-beta-D-glucuronoxylan, pH 6.0, 70°C); 31 µmol/min/mg (substrate birchwood xylan, pH 6.0, 70°C); 34 µmol/min/mg (substrate beechwood glucuronoxylan, pH 6.0, 70°C)
Subunits: x * 60000, SDS-PAGE, x * 61200, calculated
Molecular weight: 60000 Da; 61200 Da
pH optimum: 6
Temperature optimum: 70 °C
Names used: XynGH30

Abdul Wahab, M.; Jonet, M.; Illias, R. Thermostability enhancement of xylanase Aspergillus fumigatus RT-1 (2016), J. Mol. Catal. B, 134, 154-163.
Organisms: Aspergillus fumigatus
Protein: E0X4B3
Substrates and products: beechwood xylan + H2O -> xylo-oligosaccharides
KM: for beechwood xylan (Km value for wild-type 12.9 mg/ml, mutant T16A/T39I/L176Q 8.9 mg/ml, mutant S68R 12.2 mg/ml, mutant A60D 14.2 mg/ml, mutant Q47P/S159R 11.75 mg/ml, respectively, pH 5.0, 50°C)
Variants: A60D (increase in thermostability and in optimum temperature); Q47P/S159R (increase in thermostability and in optimum temperature); S68R (increase in thermostability and in optimum temperature); T16A/T39I/L176Q (increase in thermostabilityand in optimum temperature)
Subunits: x * 23000, SDS-PAGE
Molecular weight: 23000 Da (x * 23000, SDS-PAGE)
Temperature optimum: 50 °C (wild-type and mutants S68R and Q47P/S159R); 60 °C (mutant A60D); 70 °C (mutant T16A/T39I/L176Q)
Thermal stability: 70 °C (1 h, complete loss of activity for wild-type, 46% residual activity for mutant T16A/T39I/L176Q, 33% for mutant A60D, 25.8% for mutant S68R, 23.8% for mutant Q47P/S159R)
Cloning: expression in Escherichia coli
Names used: XynG1

Zheng, Y.; Li, Y.; Liu, W.; Chen, C.C.; Ko, T.P.; He, M.; Xu, Z.; Liu, M.; Luo, H.; Guo, R.T.; Yao, B.; Ma, Y. Structural insight into potential cold adaptation mechanism through a psychrophilic glycoside hydrolase family 10 endo-beta-1,4-xylanase (2016), J. Struct. Biol., 193, 206-211.
Organisms: uncultured microorganism
Protein: E2FJN9
Subunits: monomer (1 * 41100, SDS-PAGE)
Molecular weight: 41000 Da (PAGE); 41100 Da
Crystal structure: xylanase XynGR40 and its complex with xylobiose at 2.15 and 2.50 A resolution. The enzyme foldsinto a typical GH10 (beta/alpha)8 TIM-barrel, with residues E132 and E243 serving as the catalytic residues. The catalytic residue E132 provides two hydrogen bonds to the +1 sugar and Y181 forms stacking interaction with the +2 sugar. The -3 sugar hangs loosely at the open end of the cleft
Names used: XynGR40

Maheshwari, R.; Bharadwaj, G.; Bhat, M.K. Thermophilic fungi: their physiology and enzymes (2000), Microbiol. Mol. Biol. Rev., 64, 461-488.
Organisms: Paecilomyces variotii, Rasamsonia byssochlamydoides
Substrates and products: xylan + H2O -> ? [Paecilomyces variotii, Rasamsonia byssochlamydoides]
KM: for xylan (25 mg/ml) [Paecilomyces variotii]; for xylan (45 mg/ml, xylanase bII) [Rasamsonia byssochlamydoides]; for xylan (54 mg/ml, xylanase bI) [Rasamsonia byssochlamydoides]; for xylan (76 mg/ml, xylanase a) [Rasamsonia byssochlamydoides]
Post-translational modification: glycoprotein (contains 4% carbohydrate w/w) [Paecilomyces variotii]; glycoprotein (xylanase a contains 36.6% carbohydrate w/w, xylanase bI contains 31.5% carbohydrate w/w, xylanase bII contains 14.2% carbohydrate w/w) [Rasamsonia byssochlamydoides]
Molecular weight: 25000 Da [Paecilomyces variotii]
pH optimum: 4.5 (xylanase bI) [Rasamsonia byssochlamydoides]; 5 (xylanase bII) [Rasamsonia byssochlamydoides]; 5.5 (xylanase A) [Rasamsonia byssochlamydoides]; 6.5 [Paecilomyces variotii]
Temperature optimum: 65 °C [Paecilomyces variotii]; 70 °C (xylanase bI) [Rasamsonia byssochlamydoides]; 70 °C (xylanase bII) [Rasamsonia byssochlamydoides]; 75 °C (xylanase A) [Rasamsonia byssochlamydoides]
pH stability: 3-9 (stable, xylanase a) [Rasamsonia byssochlamydoides]; 3-9 (stable, xylanase bII) [Rasamsonia byssochlamydoides]; 3-10 (stable) [Paecilomyces variotii]; 3.5-8.5 (stable, xylanase bI) [Rasamsonia byssochlamydoides]
Thermal stability: 95 °C (t1/2: 5 min, xylanase a) [Rasamsonia byssochlamydoides]
Names used: xylanase A [Rasamsonia byssochlamydoides]; xylanase bI [Rasamsonia byssochlamydoides]; xylanase bII [Rasamsonia byssochlamydoides]

Qiu, J.; Han, H.; Sun, B.; Chen, L.; Yu, C.; Peng, R.; Yao, Q. Residue mutations of xylanase in Aspergillus kawachii alter its optimum pH (2016), Microbiol. Res., 182, 1-7.
Organisms: Aspergillus luchuensis, Aspergillus luchuensis NBRC 4308
Protein: xynC (P33557) [Aspergillus luchuensis, Aspergillus luchuensis NBRC 4308]
Substrates and products: beechwood xylan + H2O -> ? [Aspergillus luchuensis, Aspergillus luchuensis NBRC 4308]
Metals and ions: Al3+ (slight activation) [Aspergillus luchuensis]; Ca2+ (slight activation) [Aspergillus luchuensis]
Activators (+): dithiothreitol [Aspergillus luchuensis]
Inhibitors (-): Cu2+ (partial inhibition) [Aspergillus luchuensis]; Mn2+ (more than 50% inhibition) [Aspergillus luchuensis]; SDS (more than 50% inhibition) [Aspergillus luchuensis]
KM: for beechwood xylan (mutant T64S, Km value 10 mg/ml, pH 3.8, 45°C) [Aspergillus luchuensis]
Specific activity: 350 µmol/min/mg (wild-type, pH 3.8, 45°C) [Aspergillus luchuensis]; 585 µmol/min/mg (mutant T64S, presence of Al3+, pH 3.8, 45°C) [Aspergillus luchuensis]; 603 µmol/min/mg (mutant T64S, presence of Ca2+, pH 3.8, 45°C) [Aspergillus luchuensis]; 687 µmol/min/mg (mutant T64S, presence of dithiothreitol, pH 3.8, 45°C) [Aspergillus luchuensis]
Variants: D48N/T64S (shift in pH optimum from 2.0 to 5.0) [Aspergillus luchuensis]; T64S (shift in pH optimum from 2.0 to 3.8) [Aspergillus luchuensis]
Subunits: x * 23000, SDS-PAGE, x * 23300, calculated [Aspergillus luchuensis]
Molecular weight: 23000 Da [Aspergillus luchuensis]; 23300 Da [Aspergillus luchuensis]
pH optimum: 2 (wild-type) [Aspergillus luchuensis]; 3.8 (mutant T64S) [Aspergillus luchuensis]; 5 (mutant D48N/T64S) [Aspergillus luchuensis]
Temperature optimum: 45 °C [Aspergillus luchuensis]
Thermal stability: 40 °C (mutant T64S, 30 min, 77% resiudal activity) [Aspergillus luchuensis]
Stability: enzyme is strongly resistant to protease digestion. After treatment at 37°C for 30 min with pepsin or trypsin, the enzyme retains more than 90% of the maximum xylanase activity [Aspergillus luchuensis]
Cloning: expression in Pichia pastoris [Aspergillus luchuensis]
Names used: XynC [Aspergillus luchuensis]

Buanafina, M.M.; Dalton, S.; Langdon, T.; Timms-Taravella, E.; Shearer, E.A.; Morris, P. Functional co-expression of a fungal ferulic acid esterase and a beta-1,4 endoxylanase in Festuca arundinacea (tall fescue) modifies post-harvest cell wall deconstruction (2015), Planta, 242, 97-111.
Organisms: Trichoderma reesei
Function: physiological function (coexpression of vacuole- or apoplast-targeted ferulic acid esterase from Aspergillus niger and senescence-induced and apoplast-targeted beta-1,4 endo-xylanase from Trichoderma reesei in Festuca arundinacea. Xylanase activity in senescent leaves increases and ferulic acid esterase activity decreases after tillering. Plants coexpressing both enzymes in the apoplast, with the lowest levels of ferulate monomers and dimers and the lowest levels of cell wall arabinoxylans, release ten times more cell wall hydroxycinnamic acids and five times more arabinoxylan from the cell wall on autodigestion compared to expression of ferulic acid esterase or xylanase alone. These plants also show a 31% increase in cellulase-mediated release of reducing sugars, a 5% point increase in in vitro dry matter digestibility and a 23% increase in acetyl bromide-soluble lignin)
Names used: Xyn2

Fanchini Terrasan, C.; Trobo-Maseda, L.; Moreno-Perez, S.; Carmona, E.; Pessela, B.; Guisan, J. Co-immobilization and stabilization of xylanase, beta-xylosidase and alpha-L--arabinofuranosidase from Penicillium janczewskii for arabinoxylan hydrolysis (2016), Process Biochem., 51, 614-623.
Organisms: Penicillium janczewskii, Penicillium janczewskii CRM 1348
pH range: 2-4 [Penicillium janczewskii]
Temperature optimum: 50 °C [Penicillium janczewskii]
Thermal stability: 70 °C (24 h, more than 70% residual activity) [Penicillium janczewskii]; 80 °C (half-life 1.7 h) [Penicillium janczewskii]
Application: degradation (co-immobilization of xylanase, beta-xylosidase and alpha-L-arabinofuranosidase from Penicillium janczewskii on a single support leads to a functional multi-enzymatic biocatalyst acting in the complete hydrolysis of different and complex substrates such as oat spelt and wheat arabinoxylans, with xylose yield higher than 40%. The xylanase and the alpha-L-arabinofuranosidase present high stability retaining 86.6 and 88.0% of activity after 10 reuse cycles) [Penicillium janczewskii]